Organism: not recorded
EC: 5.1.3.1

Reactions catalysed:
D-Ribulose 5-phosphate <=> Xylulose 5-phosphate

Enzyme or complex: Ribulose-phosphate 3-epimerase (Solyc05g007260.2, UniProt K4BWQ2)